BPSL1086 regulon
Burkholderia vietnamiensis G4, RegPrecise 3

Biological process: Metabolite transport
Regulator family: GntR/MocR
Regulator locus tag: Bcep1808_2435
Regulog: BPSL1086 - Burkholderia
Regulator type: Transcription factor
Size: 6 genes in 2 operons
Method: comparative genomics reconstruction; positions are relative to the first gene's start codon

Regulated operons:
Operon PF01810
  Site: CCTCCGTACCG-(13)-CAACTGTACCG-(0)-GTACTGTACAT-(8)-CGCTACACTGA at -103 (score 18.8)
  PF01810 (Bcep1808_3736): Transporter, LysE family
Operon BMA1950-PF00892-aspB-COG251 (TdcF)-COG384 (PhzF)
  Site: CAACTGTACCG-(13)-CGATTGTACCG-(0)-TTACTGTGCCG-(8)-GATTACAGTTG at -181 (score 18.8)
  BMA1950 (Bcep1808_2436): Riboflavin-specific deaminase
  PF00892 (Bcep1808_2437): Permease of the drug/metabolite transporter (DMT) superfamily
  aspB (Bcep1808_2438): Aspartate aminotransferase (AspB-4) (EC 2.6.1.1)
  COG251 (TdcF) (Bcep1808_2439): Endoribonuclease, L-PSP family
  COG384 (PhzF) (Bcep1808_2440): Phenazine biosynthesis protein PhzF like
